GPCR (G protein-coupled receptors (GPCRs))
Signalling relations curated in SPIKE. Organism: Homo sapiens.

Family with members: Adhesion GPCRs, Rhodopsin, SECRETIN receptors, GLUTAMATE receptors, Frizzled\taste2, OR families
Upstream: PGF2a activates (+) GPCR by physical interaction, acting on WHRN [Arvisais 2006, PMID 16816403]
Downstream: GPCR activates (+) PI3K gamma, acting on PIK3R5 [Carpenter 1993, PMID 7683653] [Dorsam 2007, PMID 17251915] [Murga 1998, PMID 9668091]